Or7g32 (MGI:MGI:3030685)
Organism: Mus musculus
Type: Gene Ontology causal activity model

Annotated activities:
- Or7g32 acts causally upstream of or within sensory perception of smell [sequence alignment: PMID 14611657]
- Or7g32 acts causally upstream of or within G protein-coupled receptor signaling pathway [sequence alignment: PMID 14611657]
- Or7g32 has olfactory receptor activity [sequence alignment: PMID 14611657]
Other statements:
- Or7g32 (located in membrane) [sequence alignment: PMID 14611657]